Organism: Homo sapiens

Regulation collected from pathway and interaction resources:
1. Transcription factors without a cited paper, each regulates transcription of [this gene product]: E2F4 [PAZAR, RegNetwork, TRED, DoRothEA confidence A]

Intercellular roles and location: intracellular

Target: SH3BGR
Identifier: P55822
Protein name: SH3 domain-binding glutamic acid-rich protein